Relations of Homo sapiens RPL19 in Comparative Toxicogenomics Database, through Pathway Commons
This database curates links between chemicals and genes. Its gene-to-gene pairs are inferred by rule, often only because both genes are linked to the same chemical, so the cited papers may not show a direct effect.

RPL19 has its expression controlled by FGF2 [PMID 37664457]; INS [PMID 28628672].
RPL19 has its state changed by AQP7 [PMID 11972053, 32406909]; AQP9 [PMID 11972053, 19341753, 32406909]; AS3MT [PMID 28537708, 32406909]; CTSL [PMID 23968587, 32406909]; GSTO1 [PMID 16930657, 32406909]; OGA; PNP [PMID 12928150, 19248796, 32406909]; SLCO1B1 [PMID 16479312, 32406909].
RPL19 is affected by (-)-epigallocatechin 3-gallate [PMID 31195006]; 3-isobutyl-1-methyl-7H-xanthine [PMID 28628672]; 4,4'-sulfonyldiphenol [PMID 28628672, 34186270]; Bisphenol B [PMID 34186270]; CD437 [PMID 12958071]; CGP 52608 [PMID 28238834]; Cuprizon [PMID 34122009]; Mercury [PMID 16823088]; N(alpha)-methyl-L-tryptophan [PMID 31054353]; Resveratrol [PMID 23255428]; arsenite(3-) [PMID 32406909]; azoxystrobin [PMID 33512557]; benzatropine [PMID 34122009]; benzo[a]pyrene [PMID 27901495]; bisphenol A [PMID 21786754, 30903817, 32145629, 33376534, 37567409, 37664457]; bisphenol F [PMID 28628672, 34186270]; chloropicrin [PMID 26352163]; clozapine [PMID 34122009]; coumarin [PMID 35688186]; dexamethasone [PMID 28628672]; enzyme inhibitor [PMID 23301498]; haloperidol [PMID 34122009]; indometacin [PMID 28628672]; ivermectin [PMID 32959892]; lead(0) [PMID 28903495].
RPL19 is affected by pyrimidifen [PMID 33512557]; ribonucleotide; rotenone [PMID 33512557]; sodium arsenite [PMID 30528433].
RPL19 is in a complex with G3BP1; RORA.